Reaction: H(+) (MNXM1) [side 1] + ADP (MNXM40333) [side 1] + PC(22:0/18:3(9Z,12Z,15Z)) (MNXM70356) [side 2] + phosphate (MNXM9) [side 1] = ATP (MNXM3) [side 1] + PC(22:0/18:3(9Z,12Z,15Z)) (MNXM70356) [side 1] + H2O (WATER) [side 1]
Mass and charge balanced. Transport between compartments.
Compounds:
- H(+) (MNXM1; mnx:PROTON), H, charge 1, SMILES [H+]
- ADP (MNXM40333; chebi:456216), C10H12N5O10P2, charge -3, SMILES NC1=NC=NC2=C1N=CN2[C@@H]1O[C@H](COP(=O)([O-])OP(=O)([O-])[O-])[C@@H](O)[C@H]1O
- PC(22:0/18:3(9Z,12Z,15Z)) (MNXM70356; chebi:89068), C48H90NO8P, charge 0, SMILES CC/C=C\C/C=C\C/C=C\CCCCCCCC(=O)O[C@H](COC(=O)CCCCCCCCCCCCCCCCCCCCC)COP(=O)([O-])OCC[N+](C)(C)C
- phosphate (MNXM9; chebi:43474), HO4P, charge -2, SMILES [H]OP(=O)([O-])[O-]
- ATP (MNXM3; chebi:30616), C10H12N5O13P3, charge -4, SMILES NC1=NC=NC2=C1N=CN2[C@@H]1O[C@H](COP(=O)([O-])OP(=O)([O-])OP(=O)([O-])[O-])[C@@H](O)[C@H]1O
- H2O (WATER; mnx:WATER), H2O, charge 0, SMILES [H]O[H]

The same reaction in each source database:
- ModelSEED: H2O [inside] + ATP [inside] + 1-22:0-2-18:3-phosphatidylcholine [inside] = ADP [inside] + Phosphate [inside] + H+ [inside] + 1-22:0-2-18:3-phosphatidylcholine [outside]

Names: Mg2+-ATPase; 3.6.3.1-RXN.ce.metaexp.CPD-8380_CPD-8380; ATP phosphohydrolase (phospholipid-flipping); aminophospholipid-transporting ATPase; flippase; phospholipid-translocating ATPase
EC numbers: 3.6.3.1 (Transferred entry: 7.6.2.1)
Source identifiers: ModelSEED rxn18308
MetaNetX MNXR174635
